Haiman2020 - Pyruvate Kinase Regulatory Model of Erythrocyte Glycolysis (BioModels MODEL2012150002): genome-scale metabolic model of an unnamed organism
Dynamic model utilizing mass action kinetics to elucidate network-level effects of allosteric regulation in erythrocyte metabolism. The pyruvate kinase regulatory model includes the glycolytic pathway, the Rapaport Leubering (R.L.) Shunt, hemoglobin-oxygen binding, and elementary reaction steps to represent the enzymatic mechanisms for Pyruvate Kinase (PYK). To demonstrate the sampling and ensemble handling capabilities of MASSpy, an eensemble modeling approach is utilized to assess the dynamics of pyruvate kinase regulation. For the ensemble modeling feature demonstration, a range of parameter sets are generated through Markov-chain Monte Carlo (MCMC) sampling to represent the biological variability across the ensemble of models. Transient dynamic behavior and model steady states are studied through dynamic simulation and analysis. All models associated with the ensemble-modeling example are found in the GitHub repository at (https://github.com/SBRG/MASSpy-publication), including iPython notebooks to construct all model variations presented in the publication.

The model has 63 reactions, 53 metabolites and 0 genes. Metabolites by compartment: cytosol 53.

Subsystems (reactions, genes):
- Glycolysis: 34, 0
- PYK enzyme module reactions: 34, 0
- Reactions with no subsystem: 20, 0
- PYK pep c binding: 10, 0
- PYK adp c binding: 10, 0
- Exchange and demand reactions: 9, 0
- PYK catalyzation: 5, 0
- PYK fdp c activation: 4, 0
- PYK atp c inhibition: 4, 0
- PYK rt transition: 1, 0